patuletin
organism not stated, Comparative Toxicogenomics Database, MeSH C079162

Effects on cell and tissue processes:
- patuletin results in increased antioxidant activity (PMID 18343907)
